Ligand: UE2343
Type: synthetic organic

Targets:
CYP2C19 [CYP2C19] (inhibitor, inhibition; pIC50 5.8; human; PMID 28012176)
hydroxysteroid 11-beta dehydrogenase 1 [HSD11B1] (inhibitor, inhibition, selective; pIC50 7.6; human; PMID 28012176)